5alpha-Cholestan-5,6beta-diol (cpd12726) in ModelSEED biochemistry

Formed in:
- 5,6beta-Epoxy-5beta-cholestane <=> 5alpha-Cholestan-5,6beta-diol (rxn06787, EC 3.3.2.-)
- 5,6beta-Epoxy-5alpha-cholestane <=> 5alpha-Cholestan-5,6beta-diol (rxn06788, EC 3.3.2.-)